1-hydroxy-2-oxo-3,3-bis(2-aminoethyl)-1-triazene
Rattus norvegicus, Comparative Toxicogenomics Database, MeSH C105351

Interactions in context:
- 1-hydroxy-2-oxo-3,3-bis(2-aminoethyl)-1-triazene promotes the reaction [Cadmium results in increased expression of MT1A mRNA] (PMID 11311571)
- 1-hydroxy-2-oxo-3,3-bis(2-aminoethyl)-1-triazene promotes the reaction [Zinc results in increased expression of MT1A mRNA] (PMID 11311571)
